RPS15A (ribosomal protein S15a)
Signalling relations curated in SPIKE. Organism: Homo sapiens.

Member of: 40S ribosomal complex (complex); Ribosomal proteins (family)
Interacts with: EWSR1 (IP) [PMID 16189514, 16713569]; GORASP2 (IP) [PMID 16713569]; NFKB2 (Y2H) [PMID 14743216, 17145710]; ELF5 (IP) [PMID 16189514, 16713569]; GRB2 (Y2H) [PMID 17145710]; MAP3K14 (Y2H) [PMID 14743216, 17145710]; IKBKG (Y2H) [PMID 14743216, 17145710]; DDX39B (Y2H) [PMID 14667819, 17145710]